FAM9B
Organism: Homo sapiens
Identifier: Q8IZU0
Protein name: Protein FAM9B

Regulation collected from pathway and interaction resources:
- FOXP3 (Forkhead box protein P3) regulates transcription of FAM9B [HTRIdb; PMID 20554955]
- Binding partners, no direction known: CCDC106 [HuRI, IntAct; PMID 25416956, 31515488, 32296183]; CHRAC1 [HuRI, IntAct; PMID 25416956, 31515488, 32296183]; FERD3L [HuRI, IntAct; PMID 25416956, 31515488]; NDUFB10 [HuRI, IntAct; PMID 25416956, 32296183]; PHYH [HINT, IntAct; PMID 25910212, 25416956, 31515488]; PRPF3 [HINT, HuRI, IntAct; PMID 25910212, 25416956, 32296183]; SDCBP [HuRI, IntAct; PMID 25416956, 32296183]; SLPI [HuRI, IntAct; PMID 25416956, 32296183]; SMARCB1 [HINT, HuRI; PMID 27229929]; SMN1 [HuRI, IntAct; PMID 25416956, 32296183]; TUFM [HINT, IntAct; PMID 25910212, 25416956, 31515488]; XRCC4 [HINT, HuRI, IntAct; PMID 33961781, 25416956, 31515488, 32296183]; ZNF41 [HINT, HuRI, IntAct; PMID 25910212, 32296183]; ZNF777 [HINT, HuRI, IntAct; PMID 33961781, 32296183]

Intercellular roles and location: intracellular